# Homeobox protein Nkx-2.5 (NKX2-5, UniProt P52952)

Organism: Homo sapiens

## Function
Implicated in commitment to and/or differentiation of the myocardial lineage. Acts as a transcriptional activator of ANF in cooperation with GATA4 (By similarity). Binds to the core DNA motif of NPPA promoter (PubMed:22849347, PubMed:26926761). It is transcriptionally controlled by PBX1 and acts as a transcriptional repressor of CDKN2B (By similarity). It is required for spleen development.

## Regulation
Serum response factor activates (+) [Serum response factor:Transcription factor GATA-4:Homeobox protein Nkx-2.5]
Transcription factor GATA-4 activates (+) [Serum response factor:Transcription factor GATA-4:Homeobox protein Nkx-2.5]
Homeobox protein Nkx-2.5 activates (+) [Serum response factor:Transcription factor GATA-4:Homeobox protein Nkx-2.5]
[Serum response factor:Transcription factor GATA-4:Homeobox protein Nkx-2.5] activates (+) [Serum response factor:Transcription factor GATA-4:Homeobox protein Nkx-2.5]